(2E,4E,6E,8E,10E,12E)-2,6,11-trimethyltetradeca-2,4,6,8,10,12-hexaenedial (cpd24755) in ModelSEED biochemistry

formula C17H20O2, charge 0, mass 256.0; SMILES C\C(C=O)=C/C=C/C(C)=C/C=C/C=C(C)/C=C/C=O; InChIKey OATKIQKYFYPALV-LIIBWLHSSA-N

Synonyms: 2,6,11-trimethyltetradeca-hexaenedial; 4,9,13-trimethyltetradeca-2,4,6,8,10,12-hexaene-1,14-dial; 8',10-diapocarotene-8',10-dial

MetaCyc CPD-7207

Formed in:
- 2 O2 + Lycopene => Geranial + pseudoionone + (2E,4E,6E,8E,10E,12E)-2,6,11-trimethyltetradeca-2,4,6,8,10,12-hexaenedial (rxn22864)
- O2 + all-trans-8'-Apo-beta-carotenal => beta-Ionone + (2E,4E,6E,8E,10E,12E)-2,6,11-trimethyltetradeca-2,4,6,8,10,12-hexaenedial (rxn24505, EC 1.14.99.-)